Organism: Homo sapiens
Source: CORUM
Cell line: HEK293T cells.
Purification: coimmunoprecipitation
Reference: PMID 32433990

Subunits (2):
- PLK4 (polo like kinase 4): Serine/threonine-protein kinase PLK4
- TENT5C (terminal nucleotidyltransferase 5C): Terminal nucleotidyltransferase 5C

Complex: PLK4-TENT5C complex
Synonyms: FAM46C-PLK4 complex
Functions: centrosome; spermatogenesis; cell population proliferation
